Ortholog: tissue kallikrein
KEGG ortholog K01325
Symbol: KLK1_2
EC: 3.4.21.35

Pathways:
- Renin-angiotensin system (map04614)
- Endocrine and other factor-regulated calcium reabsorption (map04961)

Functional classification:
- KEGG Orthology (KO) > Brite Hierarchies > Protein families: metabolism > Peptidases and inhibitors
- KEGG Orthology (KO) > Brite Hierarchies > Protein families: signaling and cellular processes > Exosome
- Enzymes > 3. Hydrolases > 3.4  Acting on peptide bonds (peptidases) > 3.4.21  Serine endopeptidases > 3.4.21.35  tissue kallikrein
- Peptidases and inhibitors > Serine peptidases > Family S1: chymotrypsin family
- Exosome > Exosomal proteins > Exosomal proteins of other body fluids (saliva and urine)

Genes in model organisms:
- Homo sapiens (human): KLK1, KLK2
- Mus musculus (house mouse): Klk1b22, Egfbp2, Klk1b9, Klk1, Klk1b11, Klk1b21, Klk1b24, Klk1b26, Klk1b27, Klk1b5, Klk1b1, Klk1b8, Klk1b3
- Rattus norvegicus (rat): Klk1c4, Klk1, Klk1b3, Klk1c2, Klk1c12, Klk1c10, Klk1c8, Klk1c9, Klk1c3, Klk1c6

References:
- Gkika D et al. Tissue kallikrein stimulates Ca(2+) reabsorption via PKC-dependent plasma membrane accumulation of TRPV5. EMBO J 25:4707-16 (2006) doi:10.1038/sj.emboj.7601357
